Organism: Homo sapiens
Source: miRTarBase
Content: experimentally tested microRNA to target interactions; genes are those of the organism named

Repressed targets with strong evidence (6):
- TRPC3 (transient receptor potential cation channel subfamily C member 3): PAR-CLIP, luciferasereporterassay, westernblotting, qrt-pcr (site GUAAACUCCACAUCUUUGCACUA); PMID 33732296
- TSPAN1 (tetraspanin 1): Luciferase reporter assay, Western blotting, Microarray, Immunoprecipitaion (IP), Immunohistochemistry (IHC), qRT-PCR (site CCAGACUUGGGGCUAGAUAGGGA); PMID 32972302
- SMAD4 (SMAD family member 4): Luciferase reporter assay (site GAUUUUUUUUUUCUUUUGCACUU); Flow, Luciferase reporter assay, qRT-PCR, Western blot; PMID 23393589, 24685242
- CXCL12 (C-X-C motif chemokine ligand 12): Luciferase reporter assay, qRT-PCR, Western blot, ELISA; PMID 26976451
- CCND1 (cyclin D1): Luciferase reporter assay, qRT-PCR, Western blot (site CGUGUGUUAUUUACAAACGACU); PMID 24505359
- SACK1A (scaffolding CK1 anchoring protein A): Luciferase reporter assay, Western blotting, Microarray, Immunoprecipitaion (IP), Immunohistochemistry (IHC), qRT-PCR (site CGAGCTCAGTCCTGGGAGAUAGGGG); PMID 32972302

Weak evidence from CLASH, PMID 23622248 (32):
PPP1R7, MRPL37, ZNF805, POLR2A, CSPP1, BHLHE40, BAHCC1, METTL2A, FLNC, LRRC8D, C6orf120, STK38, MED12, CHD7, TET1, RPL4, SIK3, TP53, PRKCSH, GID4, HMGXB3, KCTD12, POFUT2, LTN1, SPTSSA,
ZBTB4, UBR7, CNOT1, PCSK6, MRPS35, RAP2C, PHF12

Weak evidence from HITS-CLIP, PMID 19536157 (15):
- CHERP (calcium homeostasis endoplasmic reticulum protein)
- MOCS2 (molybdenum cofactor synthesis 2)
- IGF2R (insulin like growth factor 2 receptor)
- RNF125 (ring finger protein 125)
- DTX4 (deltex E3 ubiquitin ligase 4)
- KBTBD6 (kelch repeat and BTB domain containing 6)
- TMTC1 (transmembrane O-mannosyltransferase targeting cadherins 1)
- MED8 (mediator complex subunit 8)
- IFNLR1 (interferon lambda receptor 1)
- RFXAP (regulatory factor X associated protein)
- CDCA4 (cell division cycle associated 4)
- FKTN (fukutin)
- KLRD1 (killer cell lectin like receptor D1)
- C3orf18 (chromosome 3 open reading frame 18)
- FAM114A1 (family with sequence similarity 114 member A1)

Weak evidence from HITS-CLIP, PMID 21572407 (1):
THAP6

Weak evidence from HITS-CLIP, PMID 23313552 (6):
BTG1, CEMIP2, JARID2, PRPF4, RUNDC1, ZNF529

Weak evidence from HITS-CLIP, PMID 23824327 (68):
- RBM23 (RNA binding motif protein 23)
- GPR82 (G protein-coupled receptor 82)
- PIGG (phosphatidylinositol glycan anchor biosynthesis class G (EMM blood group))
- ZBTB8A (zinc finger and BTB domain containing 8A)
- FAM120AOS (family with sequence similarity 120 member A opposite strand)
- IRF1 (interferon regulatory factor 1)
- TASL (TLR adaptor interacting with endolysosomal SLC15A4)
- FIG4 (FIG4 phosphoinositide 5-phosphatase)
- ATF7IP (activating transcription factor 7 interacting protein)
- XIAP (X-linked inhibitor of apoptosis)
- SLC35E3 (solute carrier family 35 member E3)
- RAB11FIP1 (RAB11 family interacting protein 1)
- ZNF431 (zinc finger protein 431)
- ARL17B (ARF like GTPase 17B)
- MED18 (mediator complex subunit 18)
- CYB5D1 (cytochrome b5 domain containing 1)
- SNTB2 (syntrophin beta 2)
- ACP6 (acid phosphatase 6, lysophosphatidic)
- CDK4 (cyclin dependent kinase 4)
- NARS1 (asparaginyl-tRNA synthetase 1)
- RBM27 (RNA binding motif protein 27)
- NKAP (NFKB activating protein)
- LILRA2 (leukocyte immunoglobulin like receptor A2)
- SF3A1 (splicing factor 3a subunit 1)
- PLEKHS1 (pleckstrin homology domain containing S1)
- SMTNL2 (smoothelin like 2)
- PLA2G12A (phospholipase A2 group XIIA)
- PSMB5 (proteasome 20S subunit beta 5)
- MASTL (microtubule associated serine/threonine kinase like)
- POLR2D (RNA polymerase II subunit D)
- F2RL1 (F2R like trypsin receptor 1)
- NIP7 (nucleolar pre-rRNA processing protein NIP7)
- NAA50 (N-alpha-acetyltransferase 50, NatE catalytic subunit)
- SLC38A9 (solute carrier family 38 member 9)
- ROMO1 (reactive oxygen species modulator 1)
- S1PR2 (sphingosine-1-phosphate receptor 2)
- AGO3 (argonaute RISC catalytic component 3)
- RPS15A (ribosomal protein S15a)
- PRR23A (proline rich 23A)
- CCR6 (C-C motif chemokine receptor 6)
- ADM2 (adrenomedullin 2)
- CINP (cyclin dependent kinase 2 interacting protein)
- BMERB1 (bMERB domain containing 1)
- TERF2 (telomeric repeat binding factor 2)
- OMD (osteomodulin)
- GP2 (glycoprotein 2)
- DUSP18 (dual specificity phosphatase 18)
- TMCO1 (transmembrane and coiled-coil domains 1)
- KDELR1 (KDEL endoplasmic reticulum protein retention receptor 1)
- ODF4 (outer dense fiber of sperm tails 4)
- PTGR2 (prostaglandin reductase 2)
- RFC2 (replication factor C subunit 2)
- NF2 (NF2, moesin-ezrin-radixin like (MERLIN) tumor suppressor)
- FLYWCH2 (FLYWCH family member 2)
- SLC31A1 (solute carrier family 31 member 1)
- WDR31 (WD repeat domain 31)
- USP32 (ubiquitin specific peptidase 32)
- IL23R (interleukin 23 receptor)
- PDP2 (pyruvate dehydrogenase phosphatase catalytic subunit 2)
- NOM1 (nucleolar protein with MIF4G domain 1)
- MYH11 (myosin heavy chain 11)
- FAM217B (family with sequence similarity 217 member B)
- SSTR2 (somatostatin receptor 2)
- C4orf36 (chromosome 4 open reading frame 36)
- SLC35E2B (solute carrier family 35 member E2B)
- NFE2L1 (NFE2 like bZIP transcription factor 1)
- CYP20A1 (cytochrome P450 family 20 subfamily A member 1)
- ANKRD9 (ankyrin repeat domain 9)

Weak evidence from HITS-CLIP, PMID 27418678 (2):
POFUT4 RNF149

Weak evidence from PAR-CLIP, HITS-CLIP, PMID 21572407 (2):
ACSL4, POP7

Weak evidence from PAR-CLIP, PMID 20371350 (20):
CCDC137 ABCD2 CEP43 HPRT1 RACGAP1 CDK2AP2 ZNF107 KCNB1 ZNF678 ZBTB18 SRSF2 RO60 RNF11 NPTX1 MYLIP KLHL21 PRRG4 IGFBP5 DLC1 DCUN1D3

Weak evidence from PAR-CLIP, PMID 21572407 (72):
ACBD5, ACVR1, AKIRIN2, ARHGAP12, ARHGEF26, ASB16, BMP3, BRWD1, CBY1, CCT6A, CDC50A, CEP55, CERCAM, CFL2, CHEK2, CHIC1, DAD1, DAPK1, DEPDC1, DYNC1LI2, EGLN3, ENPP4, ENPP5, FBXO28, GNPTAB,
HOXA5, HOXB3, HOXD11, IER3IP1, IPMK, JMY, LCLAT1, LIPA, MAVS, MB21D2, MBNL3, MCC, MFF, MLEC, MSMO1, OTUD3, PHAF1, POGZ, PPP1R14C, PPP6R3, PRUNE2, PTPRG, PURG, RAB34, RBM43,
RDH11, RLIM, RPF2, RPS6KA5, SAMD8, SATB2, SEC23B, SFTPA1, SMOC1, SUN2, TCF7L2, TENT2, TRIM4, TSPAN3, UBE2D2, USP13, VPS37A, WASL, WIPF2, ZIC5, ZNF224, ZNF620

Weak evidence from PAR-CLIP, PMID 22012620 (27):
- TRIM71 (tripartite motif containing 71)
- HABP4 (hyaluronan binding protein 4)
- COX20 (cytochrome c oxidase assembly factor COX20)
- ERBIN (erbb2 interacting protein)
- ATMIN (ATM interactor)
- CLEC12B (C-type lectin domain family 12 member B)
- CCND2 (cyclin D2)
- ADARB2 (adenosine deaminase RNA specific B2 (inactive))
- PEX13 (peroxisomal biogenesis factor 13)
- RAG1 (recombination activating 1)
- SLC12A7 (solute carrier family 12 member 7)
- HADHB (hydroxyacyl-CoA dehydrogenase trifunctional multienzyme complex subunit beta)
- KREMEN1 (kringle containing transmembrane protein 1)
- LEFTY1 (left-right determination factor 1)
- PIGA (phosphatidylinositol glycan anchor biosynthesis class A)
- LDLR (low density lipoprotein receptor)
- CUL3 (cullin 3)
- RFX7 (regulatory factor X7)
- RPRD2 (regulation of nuclear pre-mRNA domain containing 2)
- ATP6V1C1 (ATPase H+ transporting V1 subunit C1)
- DPYSL2 (dihydropyrimidinase like 2)
- SALL3 (spalt like transcription factor 3)
- DSTYK (dual serine/threonine and tyrosine protein kinase)
- PAFAH1B2 (platelet activating factor acetylhydrolase 1b catalytic subunit 2)
- TGFBR2 (transforming growth factor beta receptor 2)
- CLCN3 (Cl-/H+ antiporter 3)
- MBNL1 (muscleblind like splicing regulator 1)

Weak evidence from PAR-CLIP, PMID 22100165 (5):
- CDADC1 (cytidine and dCMP deaminase domain containing 1)
- CDK19 (cyclin dependent kinase 19)
- PRNP (prion protein (Kanno blood group))
- UQCRB (ubiquinol-cytochrome c reductase binding protein)
- WNK3 (WNK lysine deficient protein kinase 3)

Weak evidence from PAR-CLIP, PMID 22291592 (2):
NUS1, SNX5

Weak evidence from PAR-CLIP, PMID 23446348 (35):
LZIC, SLC46A1, RFT1, MSANTD4, NCAPD2, UBN2, SPART, ATP6V0D1, ZNF417, RRAGD, RAN, UBBP4, PPIG, PRKAA1, CLIC4, ZNF354B, KLHL36, PARP1, ZNF711, NIPA1, NACC2, NABP1, ZNF154, UBE2D3, CEP170,
POLR1B, CALM2, VPS37B, ZNF317, LMLN, QKI, GRB10, KLHL15, MTPN, RBM20

Weak evidence from PAR-CLIP, PMID 23592263 (63):
SNTB1, ELL2, RAB14, PNRC1, SECISBP2L, YY1, NFIB, COX10, HBP1, FOXQ1, HSPA8, THRA, EOGT, MIGA2, ZNF24, STX16, KCTD10, ATP6V1B2, GPRC5A, FZD6, RAB5B, CAPRIN2, ANKRD50, SNAPIN, G6PC1,
MAP3K9, BLCAP, TNRC6B, CNOT4, STX6, TAOK1, GMFB, ZBTB7B, KIF13A, SOX4, EDN1, TPP1, PXK, DICER1, BTF3L4, ZNF800, TMOD3, NKAPD1, DLG5, MRPL52, TNRC6A, ZFYVE26, BTBD3, SERINC3, KLF6,
PDZD11, SLC38A2, MMGT1, ARHGAP1, ZFYVE9, SIK1, CCNA2, PPP6R1, UBB, PDRG1, OSBP, TNFRSF10B, RPS27A

Weak evidence from PAR-CLIP, PMID 24398324 (19):
- CAMSAP2 (calmodulin regulated spectrin associated protein family member 2)
- CLIP1 (CAP-Gly domain containing linker protein 1)
- ESR1 (estrogen receptor 1)
- GALNT4 (polypeptide N-acetylgalactosaminyltransferase 4)
- KIAA1191 (KIAA1191)
- MAP7 (microtubule associated protein 7)
- MAPK1 (mitogen-activated protein kinase 1)
- MAPRE3 (microtubule associated protein RP/EB family member 3)
- MID1IP1 (MID1 interacting protein 1)
- NRBF2 (nuclear receptor binding factor 2)
- PLEKHF2 (pleckstrin homology and FYVE domain containing 2)
- POC1B-GALNT4 (POC1B-GALNT4 readthrough)
- PPP1R15B (protein phosphatase 1 regulatory subunit 15B)
- PTPN4 (protein tyrosine phosphatase non-receptor type 4)
- STARD13 (StAR related lipid transfer domain containing 13)
- TRIM37 (tripartite motif containing 37)
- TXNIP (thioredoxin interacting protein)
- ZMAT3 (zinc finger matrin-type 3)
- ZNF12 (zinc finger protein 12)

Weak evidence from PAR-CLIP, PMID 26701625 (8):
DCBLD2 DDX6 ZBTB7A EREG CSNK2A1 UBC FXR1 SEC16A

Weak evidence from PAR-CLIP, PMID 27292025 (16):
- ABCG8 (ATP binding cassette subfamily G member 8)
- ARL6IP1 (ARL6 interacting reticulophagy regulator 1)
- ARSA (arylsulfatase A)
- ATP6V0E1 (ATPase H+ transporting V0 subunit e1)
- GPR161 (G protein-coupled receptor 161)
- GPR75 (G protein-coupled receptor 75)
- GRSF1 (G-rich RNA sequence binding factor 1)
- IFITM1 (interferon induced transmembrane protein 1)
- MAPKAPK5 (MAPK activated protein kinase 5)
- MREG (melanoregulin)
- ORC1 (origin recognition complex subunit 1)
- PRPF38A (pre-mRNA processing factor 38A)
- QSOX1 (quiescin sulfhydryl oxidase 1)
- SIGLEC9 (sialic acid binding Ig like lectin 9)
- SLC10A3 (solute carrier family 10 member 3)
- TIMM50 (translocase of inner mitochondrial membrane 50)

microRNA: hsa-miR-454-3p
